Reaction: Hexadecenoyl-ACP (MNXM162372) + 1-hexadec-9-enoyl-sn-glycerol 3-phosphate (MNXM91047) = ACP (MNXM740696) + 1,2-dihexadec-9-enoyl-sn-glycerol 3-phosphate (MNXM90510)
Not balanced or not checked.
Compounds:
- Hexadecenoyl-ACP (MNXM162372; seedM:cpd15239)
- 1-hexadec-9-enoyl-sn-glycerol 3-phosphate (MNXM91047; biggM:1hdec9eg3p)
- ACP (MNXM740696; seedM:cpd11493)
- 1,2-dihexadec-9-enoyl-sn-glycerol 3-phosphate (MNXM90510; biggM:pa161), C35H64O8P, charge -1, SMILES CCCCCCC=CCCCCCCCC(=O)OCC(COP(=O)([O-])O)OC(=O)CCCCCCCC=CCCCCCC

The same reaction in each source database:
- ModelSEED: H+ + Hexadecenoyl-ACP + 1-hexadec-9-enoyl-sn-glycerol 3-phosphate = ACP + 1,2-dihexadec-9-enoyl-sn-glycerol 3-phosphate

Names: 1-hexadec-7-enoyl-sn-glycerol 3-phosphate O-acyltransferase (n-C16:1); AGPAT161; 1-acylglycerol-3-phosphate O-acyltransferase
EC numbers: 2.3.1.51 (1-acylglycerol-3-phosphate O-acyltransferase)
Source identifiers: ModelSEED rxn08087
MetaNetX MNXR135727
